Possible Homo sapiens genes, matched automatically to the figure's text: LAP, FURIN, TGFBR2, TGFBR1, SMAD7, SMAD2, SMAD3, SMAD4, CDK8, CDK9, PARP1, TRIM33

Caption: (A) Synthesis and release of active TGF-β (adapted from ()). In the endoplasmic reticulum, each pro-TGF-β molecule is assembled into a dimer via three interchain disulfide bonds. Following cleavage by the endoprotease Furin, the C-terminal fragment remains non-covalently associated with the disulfide-linked LAP homodimer. This molecule is termed the small latent complex. Three main mechanisms of release of active TGF-β are represented: (i) Extracellular protease cleavage of LAP domain. (ii) Tethering of small latent complex to extracellular matrix through LTBP1 and release of active TGF-beta by integrin-transmitted tension upon cell contraction. (iii) Tethering of small latent complex to GARP on the cell surface and release of active TGF-beta by integrins. (B) Signal transduction by TGF-β. The fundamental steps of ligand-induced formation of a paired-kinase receptor complex, and receptor-mediated phosphorylation of R-SMAD proteins for the formation of a trimeric receptor complex are shown. The accessory receptor proteoglycan Betaglycan (BG) presents TGF-β to the signaling receptors. In the nucleus, the activated SMAD heterotrimeric complex binds to target cis-regulatory sites as determined by interactions with lineage-determining transcription factors (LDTFs) and other signal-driven transcription factors (SDTFs). CDK8 and CDK9 phophorylate SMADs in this complex for further activation and eventual degradation. SMAD phosphatases (not shown) reverse these phosphorylation, and PARP-mediated parylation causes SMAD dissociation from DNA. The inhibitory SMAD7 recruits SMURF ubiquitin ligases to target the receptor for degradation, whereas ubiquitin specific peptidases USP11 and USP15 counterbalance this process.
Paper: Transforming Grown Factor-β Signaling in Immunity and Cancer. Eduard Batlle, et al. Immunity. ;50(4):924-940. PMC7507121, F2
Pathway figure: TGFB signaling pathway
